Equation: crotonobetaine + ATP + CoA = crotonobetainyl-CoA + AMP + diphosphate
Left side:
- crotonobetaine [(E)-4-(trimethylammonio)but-2-enoate]: CHEBI:17237; formula C7H13NO2, charge 0; SMILES C[N+](C)(C)C/C=C/C(=O)[O-]
- ATP [ATP(4−)]: CHEBI:30616; formula C10H12N5O13P3, charge -4; SMILES Nc1ncnc2c1ncn2[C@@H]1O[C@H](COP(=O)([O-])OP(=O)([O-])OP(=O)([O-])[O-])[C@@H](O)[C@H]1O
- CoA [coenzyme A(4−)]: CHEBI:57287; formula C21H32N7O16P3S, charge -4; SMILES CC(C)(COP(=O)([O-])OP(=O)([O-])OC[C@H]1O[C@@H](n2cnc3c(N)ncnc32)[C@H](O)[C@@H]1OP(=O)([O-])[O-])[C@@H](O)C(=O)NCCC(=O)NCCS
Right side:
- crotonobetainyl-CoA [(E)-4-(trimethylammonio)but-2-enoyl-CoA(3−)]: CHEBI:60933; formula C28H44N8O17P3S, charge -3; SMILES CC(C)(COP(=O)([O-])OP(=O)([O-])OC[C@H]1O[C@@H](n2cnc3c(N)ncnc32)[C@H](O)[C@@H]1OP(=O)([O-])[O-])[C@@H](O)C(=O)NCCC(=O)NCCSC(=O)/C=C/C[N+](C)(C)C
- AMP [adenosine 5'-monophosphate(2−)]: CHEBI:456215; formula C10H12N5O7P, charge -2; SMILES Nc1ncnc2c1ncn2[C@@H]1O[C@H](COP(=O)([O-])[O-])[C@@H](O)[C@H]1O
- diphosphate [diphosphate(3−)]: CHEBI:33019; formula HO7P2, charge -3; SMILES O=P([O-])([O-])OP(=O)([O-])O
Reaction SMILES (left to right): C[N+](C)(C)C/C=C/C(=O)[O-].NC1=NC=NC2=C1N=CN2[C@@H]1O[C@H](COP(=O)([O-])OP(=O)([O-])OP(=O)([O-])[O-])[C@@H](O)[C@H]1O.CC(C)(COP(=O)([O-])OP(=O)([O-])OC[C@H]1O[C@@H](N2C=NC3=C2N=CN=C3N)[C@H](O)[C@@H]1OP(=O)([O-])[O-])[C@@H](O)C(=O)NCCC(=O)NCCS>>CC(C)(COP(=O)([O-])OP(=O)([O-])OC[C@H]1O[C@@H](N2C=NC3=C2N=CN=C3N)[C@H](O)[C@@H]1OP(=O)([O-])[O-])[C@@H](O)C(=O)NCCC(=O)NCCSC(=O)/C=C/C[N+](C)(C)C.NC1=NC=NC2=C1N=CN2[C@@H]1O[C@H](COP(=O)([O-])[O-])[C@@H](O)[C@H]1O.O=P([O-])([O-])OP(=O)([O-])O
Status: approved, chemically balanced.
Specific form of: a carboxylate + ATP + CoA = an acyl-CoA + AMP + diphosphate (RHEA:24336)

Enzymes curated in Swiss-Prot (43 proteins, 43 organisms):
- Escherichia coli (strain K12): caiC (P31552; experimental; PMID:18266698)
- Citrobacter koseri (strain ATCC BAA-895 / CDC 4225-83 / SGSC4696): caiC (A8ALR6; by sequence model)
- Escherichia coli (strain 55989 / EAEC): caiC (B7L4G0; by sequence model)
- Escherichia coli (strain ATCC 8739 / DSM 1576 / NBRC 3972 / NCIMB 8545 / WDCM 00012 / Crooks): caiC (B1IRD9; by sequence model)
- Escherichia coli (strain K12 / DH10B): caiC (B1XBG2; by sequence model)
- Escherichia coli (strain K12 / MC4100 / BW2952): caiC (C4ZPW3; by sequence model)
- Escherichia coli (strain SE11): caiC (B6HYY8; by sequence model)
- Escherichia coli (strain SMS-3-5 / SECEC): caiC (B1LFX0; by sequence model)
- Escherichia coli (strain UTI89 / UPEC): caiC (Q1RGG1; by sequence model)
- Escherichia coli O127:H6 (strain E2348/69 / EPEC): caiC (B7UI83; by sequence model)
- Escherichia coli O139:H28 (strain E24377A / ETEC): caiC (A7ZHC8; by sequence model)
- Escherichia coli O157:H7: caiC (Q8XA34; by sequence model)
- Escherichia coli O157:H7 (strain EC4115 / EHEC): caiC (B5YYD1; by sequence model)
- Escherichia coli O17:K52:H18 (strain UMN026 / ExPEC): caiC (B7N7R2; by sequence model)
- Escherichia coli O1:K1 / APEC: caiC (A1A787; by sequence model)
- Escherichia coli O45:K1 (strain S88 / ExPEC): caiC (B7MAG0; by sequence model)
- Escherichia coli O6:H1 (strain CFT073 / ATCC 700928 / UPEC): caiC (Q8FLA5; by sequence model)
- Escherichia coli O6:K15:H31 (strain 536 / UPEC): caiC (Q0TLV2; by sequence model)
- Escherichia coli O7:K1 (strain IAI39 / ExPEC): caiC (B7NHE1; by sequence model)
- Escherichia coli O8 (strain IAI1): caiC (B7M0D4; by sequence model)
- Escherichia coli O81 (strain ED1a): caiC (B7MNP4; by sequence model)
- Escherichia coli O9:H4 (strain HS): caiC (A7ZVY7; by sequence model)
- Escherichia fergusonii (strain ATCC 35469 / DSM 13698 / CCUG 18766 / IAM 14443 / JCM 21226 / LMG 7866 / NBRC 102419 / NCTC 12128 / CDC 0568-73): caiC (B7LWM8; by sequence model)
- Proteus mirabilis (strain HI4320): caiC (B4EY25; by sequence model)
- Proteus sp. (strain LE138): caiC (Q8GB18; by sequence model)
- Salmonella agona (strain SL483): caiC (B5F750; by sequence model)
- Salmonella arizonae (strain ATCC BAA-731 / CDC346-86 / RSK2980): caiC (A9MQH7; by sequence model)
- Salmonella choleraesuis (strain SC-B67): caiC (Q57TJ0; by sequence model)
- Salmonella dublin (strain CT_02021853): caiC (B5FHG5; by sequence model)
- Salmonella enteritidis PT4 (strain P125109): caiC (B5R1R0; by sequence model)
- Salmonella heidelberg (strain SL476): caiC (B4TIH0; by sequence model)
- Salmonella newport (strain SL254): caiC (B4T6J6; by sequence model)
- Salmonella paratyphi A (strain AKU_12601): caiC (B5BL55; by sequence model)
- Salmonella paratyphi A (strain ATCC 9150 / SARB42): caiC (Q5PIL0; by sequence model)
- Salmonella paratyphi B (strain ATCC BAA-1250 / SPB7): caiC (A9MYJ6; by sequence model)
- Salmonella paratyphi C (strain RKS4594): caiC (C0Q4L3; by sequence model)
- Salmonella schwarzengrund (strain CVM19633): caiC (B4TWR4; by sequence model)
- Salmonella typhi: caiC (Q8Z9L4; by sequence model)
- Salmonella typhimurium (strain LT2 / SGSC1412 / ATCC 700720): caiC (Q8ZRX4; by sequence model)
- Shigella dysenteriae serotype 1 (strain Sd197): caiC (Q32K60; by sequence model)
- Shigella flexneri: caiC (Q83MG9; by sequence model)
- Shigella flexneri serotype 5b (strain 8401): caiC (Q0T8F7; by sequence model)
- Shigella sonnei (strain Ss046): caiC (Q3Z5X2; by sequence model)

Literature: PMID:18266698

Enzyme classification: EC 6.2.1.48, carnitine--CoA ligase
Gene Ontology function: GO:0051109 crotonobetaine-CoA ligase activity
Cross-references: MetaCyc CROTCOALIG-RXN
Rhea entry RHEA:30079.
